DNA-directed RNA polymerase III subunit RPC1 (gene POLR3A, UniProt O14802, HMDBP09344, locus 10q22-q23); also called DNA-directed RNA polymerase III largest subunit, DNA-directed RNA polymerase III subunit A, RNA polymerase III 155 kDa subunit, RNA polymerase III subunit C1, RNA polymerase III subunit C160, RPC155

Organism: Homo sapiens
Type: enzyme
EC: 2.7.7.6
Location: Nucleus
General function: Involved in DNA binding
Specific function: DNA-dependent RNA polymerase catalyzes the transcription of DNA into RNA using the four ribonucleoside triphosphates as substrates. Largest and catalytic core component of RNA polymerase III which synthesizes small RNAs, such as 5S rRNA and tRNAs. Forms the polymerase active center together with the second largest subunit. A single stranded DNA template strand of the promoter is positioned within the central active site cleft of Pol III. A bridging helix emanates from RPC1 and crosses the cleft near the catalytic site and is thought to promote translocation of Pol III by acting as a ratchet that moves the RNA-DNA hybrid through the active site by switching from straight to bent conformations at each step of nucleotide addition (By similarity). Plays a key role in sensing and limiting infection by intracellular bacteria and DNA viruses. Acts as nuclear and cytosolic DNA sensor involved in innate immune response. Can sense non-self dsDNA that serves as template for transcription into dsRNA. The non-self RNA polymerase III transcripts, such as Epstein-Barr virus-encoded RNAs (EBERs) induce type I interferon and NF- Kappa-B through the RIG-I pathway.
Domains: RNA_pol_Rpb1_1 (PF04997), RNA_pol_Rpb1_2 (PF00623), RNA_pol_Rpb1_3 (PF04983), RNA_pol_Rpb1_4 (PF05000), RNA_pol_Rpb1_5 (PF04998)

Reactions:
Nucleoside triphosphate + RNA(n) = Pyrophosphate + RNA(n + 1) (experimental data)
reaction R00435 (experimental data)
reaction R00441 (experimental data)
reaction R00442 (experimental data)
reaction R00443 (experimental data)

Associated metabolites:
Cytidine triphosphate; Pyrophosphate; Uridine triphosphate; Adenosine triphosphate; Guanosine triphosphate; Phosphate; Thymidine 5'-triphosphate

Pathways:
Cytosolic DNA-sensing pathway (map04623); DNA Replication Fork (SMP00477); Epstein-Barr virus infection (map05169); Purine metabolism (map00230); Pyrimidine metabolism (map00240); RNA polymerase (map03020)

Gene Ontology:
Biological process: transcription elongation from RNA polymerase III promoter; defense response to virus; innate immune response; positive regulation of interferon-beta production; termination of RNA polymerase III transcription
Cellular component: DNA-directed RNA polymerase III complex
Function: binding; catalytic activity; transferase activity; transferase activity, transferring phosphorus-containing groups; nucleic acid binding; dna binding; dna-directed rna polymerase activity; nucleotidyltransferase activity; rna polymerase activity
Molecular function: DNA-directed RNA polymerase activity; metal ion binding; DNA binding; zinc ion binding; ribonucleoside binding
Process: biosynthetic process; metabolic process; cellular macromolecule biosynthetic process; transcription; macromolecule biosynthetic process

References:
PMID 15489334, PMID 19608861, PMID 15164054, PMID 12391170, PMID 19631370, PMID 19609254, PMID 12384934, PMID 9331371